MNXR174644: Mg2+-ATPase

Reaction: H(+) [side 1] + 1-(11Z,14Z,17Z-eicoastrienoyl)-2-(9Z,12Z,15Z-octadecatrienoyl)-sn-glycero-3-phosphoethanolamine [side 2] + ADP [side 1] + phosphate [side 1] = 1-(11Z,14Z,17Z-eicoastrienoyl)-2-(9Z,12Z,15Z-octadecatrienoyl)-sn-glycero-3-phosphoethanolamine [side 1] + ATP [side 1] + H2O [side 1]
Mass and charge balanced. Transport between compartments.
Compounds:
- H(+) (MNXM1; mnx:PROTON), H, charge 1, SMILES [H+]
- 1-(11Z,14Z,17Z-eicoastrienoyl)-2-(9Z,12Z,15Z-octadecatrienoyl)-sn-glycero-3-phosphoethanolamine (MNXM32621; slm:000030785), C43H74NO8P, charge 0, SMILES CC/C=C\C/C=C\C/C=C\CCCCCCCCCC(=O)OC[C@H](COP(=O)([O-])OCC[NH3+])OC(=O)CCCCCCC/C=C\C/C=C\C/C=C\CC
- ADP (MNXM40333; chebi:456216), C10H12N5O10P2, charge -3, SMILES NC1=NC=NC2=C1N=CN2[C@@H]1O[C@H](COP(=O)([O-])OP(=O)([O-])[O-])[C@@H](O)[C@H]1O
- phosphate (MNXM9; chebi:43474), HO4P, charge -2, SMILES [H]OP(=O)([O-])[O-]
- ATP (MNXM3; chebi:30616), C10H12N5O13P3, charge -4, SMILES NC1=NC=NC2=C1N=CN2[C@@H]1O[C@H](COP(=O)([O-])OP(=O)([O-])OP(=O)([O-])[O-])[C@@H](O)[C@H]1O
- H2O (WATER; mnx:WATER), H2O, charge 0, SMILES [H]O[H]
EC numbers: 3.6.3.1 (Transferred entry: 7.6.2.1)

The same reaction in each source database:
- ModelSEED rxn18317 (Mg2+-ATPase; 3.6.3.1-RXN.ce.metaexp.CPD-8389_CPD-8389; ATP phosphohydrolase (phospholipid-flipping); aminophospholipid-transporting ATPase; flippase; phospholipid-translocating ATPase): H2O [inside] + ATP [inside] + 1-(11Z,14Z,17Z-eicosatrienoyl)-2-(9Z,12Z,15Z-octadecatrienoyl)-sn-glycero-3-phosphoethanolamine [inside] = ADP [inside] + Phosphate [inside] + H+ [inside] + 1-(11Z,14Z,17Z-eicosatrienoyl)-2-(9Z,12Z,15Z-octadecatrienoyl)-sn-glycero-3-phosphoethanolamine [outside]
